SCG2 (secretogranin II)
Signalling relations curated in SPIKE. Organism: Homo sapiens.

Upstream: GNRHR activates (+) SCG2 [Song 2003, PMID 12581877]
Interacts with: RPRM (IP) [PMID 17353931]; FANCD2 (IP) [PMID 12874027]; EBF3 (IP) [PMID 17353931]; PIK3R1 [PMID 17474147]; UBQLN4 (IP) [PMID 16713569]